Pathway figure: MicroRNA-signaling-peroxisome proliferator-activated receptor gamma connection in the modulation of adipogenesis: bioinformatics projection on chicken
Paper: The MicroRNA-signaling-peroxisome proliferator-activated receptor gamma connection in the modulation of adipogenesis: bioinformatics projection on chicken. Chiu-Jung Huang, et al. Poult Sci. 2022 Aug;101(8):101950. PMC9192975, F3

Caption: The canonical Wnt signaling pathway targeting PPARγ in the adipogenesis process. (A) A simplified version of the Wnt pathway. Interactions of Wnt with a Wnt receptor and a co-receptor LRP6 induce intracellular signaling through β-catenin. β-catenin enters the nucleus to interact with TCF/LEF to form a transcriptional complex that suppresses expression of the PPARγ and CEPBα, blocking adipogenesis. MiR-30e-5p targets the LRP6 transcript and suppresses LRP6 translation (thick red arrow), freeing β-catenin to enter the nucleus to associate with TCF/LEF to unblock the suppressed expression of PPARγ and CEPBα, hence, promoting adipogenesis (upward-pointing thick green arrows; the symbols are also used in other figures). (B) The LRP6 mRNA and miR-30e-5p are highly conserved in different species, including chicken. The seed sequences of the miRNA-mRNA interactions are boxed. (C) Identification of the putative gga-miR-30e-5p seed sequences in the 3’-UTR of the chicken LRP6 transcript by bioinformatics analysis.
